Rv1990c regulon
Mycobacterium tuberculosis H37Rv, Abasy Atlas

Regulator gene: transcriptional regulator

Activated targets (1):
- Rv1990c, transcriptional regulator: weak evidence

Repressed targets (23):
- Rv1255c, HTH-type transcriptional regulator: weak evidence
- nirB, nitrite reductase large subunit NirB: weak evidence
- dosT, two component sensor histidine kinase DosT: weak evidence
- rpiB, ribose-5-phosphate isomerase B: weak evidence
- fadD14, fatty-acid--CoA ligase FadD14: weak evidence
- secA1, protein translocase subunit SecA: weak evidence
- Rv2469c, hypothetical protein: weak evidence
- sapM, acid phosphatase: weak evidence
- Rv2731, alanine/arginine-rich protein: weak evidence
- Rv3717, hypothetical protein: weak evidence
- glbO, hemoglobin GlbO: weak evidence
- trmB, tRNA (guanine-N(7)-)-methyltransferase: weak evidence
- nei1, DNA glycosylase: weak evidence
- Rv2337c, hypothetical protein: weak evidence
- Rv1868, hypothetical protein: weak evidence
- vapB37, antitoxin VapB37: weak evidence
- Rv1977, hypothetical protein: weak evidence
- Rv2991, hypothetical protein: weak evidence
- glgC, glucose-1-phosphate adenylyltransferase: weak evidence
- Rv0386, transcriptional regulator: weak evidence
- Rv3179, hypothetical protein: weak evidence
- ilvG, acetolactate synthase large subunit IlvG: weak evidence
- caeA, carboxylesterase A: weak evidence

Targets with no stated sign (131):
- Rv2929, hypothetical protein: weak evidence
- Rv1086, (2Z,6E)-farnesyl diphosphate synthase: weak evidence
- Rv3638, transposase: weak evidence
- Rv0133, GCN5-like N-acetyltransferase: weak evidence
- rsmI, rRNA small subunit methyltransferase I: weak evidence
- Rv3631, transferase: weak evidence
- fadA, acyltransferase: weak evidence
- Rv0566c, hypothetical protein: weak evidence
- Rv1865c, short-chain type dehydrogenase: weak evidence
- hddA, D-alpha-D-heptose-7-phosphate kinase HddA: weak evidence
- Rv3737, transmembrane protein: weak evidence
- speE, spermidine synthase: weak evidence
- uvrA, excinuclease ABC subunit UvrA: weak evidence
- Rv1116A: weak evidence
- Rv0634A, hypothetical protein: weak evidence
- Rv2569c, hypothetical protein: weak evidence
- Rv0146, S-adenosylmethionine-dependent methyltransferase: weak evidence
- ctpF, cation transporter ATPase F: weak evidence
- higA3, transcriptional regulator: weak evidence
- pepQ, cytoplasmic peptidase PepQ: weak evidence
- mmpL2, transmembrane transport protein MmpL2: weak evidence
- Rv1339, hypothetical protein: weak evidence
- sthA, pyridine nucleotide transhydrogenase: weak evidence
- otsA, trehalose-phosphate synthase: weak evidence
- Rv1136: weak evidence
- Rv2181, alpha-(1-2)-phosphatidylinositol mannoside mannosyltransferase: weak evidence
- modB, molybdenum ABC transporter permease ModB: weak evidence
- pimB, alpha-(1-6)-phosphatidylinositol monomannoside mannosyltransferase: weak evidence
- Rv0473, transmembrane protein: weak evidence
- Rv0479c, membrane protein: weak evidence
- amt, ammonium transporter integral membrane protein: weak evidence
- ftsE, cell division ATP-binding protein FtsE: weak evidence
- Rv3784, dTDP-glucose 4,6-dehydratase: weak evidence
- nadE, glutamine-dependent NAD(+) synthetase: weak evidence
- Rv0443, hypothetical protein: weak evidence
- Rv0774c, hypothetical protein: weak evidence
- PPE8, PPE family protein PPE8: weak evidence
- Rv0597c, hypothetical protein: weak evidence
- upp, uracil phosphoribosyltransferase: weak evidence
- pmt, dolichyl-phosphate-mannose--protein mannosyltransferase: weak evidence
- dapC, N-succinyldiaminopimelate aminotransferase DapC: weak evidence
- Rv0480c, amidohydrolase: weak evidence
- Rv3778c, aminotransferase: weak evidence
- Rv1874, hypothetical protein: weak evidence
- Rv0689c, hypothetical protein: weak evidence
- PE_PGRS9, PE-PGRS family protein PE_PGRS9: weak evidence
- rplJ, 50S ribosomal protein L10: weak evidence
- lppZ, lipoprotein LppZ: weak evidence
- Rv3064c, integral membrane protein: weak evidence
- Rv2180c, integral membrane protein: weak evidence
- Rv3798, insertion sequence element IS1557 transposase: weak evidence
- Rv0680c, transmembrane protein: weak evidence
- Rv0203, hypothetical protein: weak evidence
- Rv0209, hypothetical protein: weak evidence
- Rv1211, hypothetical protein: weak evidence
- Rv1283c, oligopeptide ABC transporter permease OppB: weak evidence
- Rv1393c, monoxygenase: weak evidence
- Rv1637c, hypothetical protein: weak evidence
- mmr, multidrug resistance protein Mmr: weak evidence
- Rv0979A, 50S ribosomal protein L32: weak evidence
- Rv3365c, hypothetical protein: weak evidence
- Rv1864c, hypothetical protein: weak evidence
- Rv1954c, hypothetical protein: weak evidence
- ispH1, 4-hydroxy-3-methylbut-2-enyl diphosphate reductase: weak evidence
- Rv1104: weak evidence
- Rv0264c, hypothetical protein: weak evidence
- Rv0979c, hypothetical protein: weak evidence
- Rv2536, transmembrane protein: weak evidence
- sseC2, hypothetical protein: weak evidence
- sseC1, hypothetical protein: weak evidence
- kgtP: weak evidence
- fadE2, acyl-CoA dehydrogenase FadE2: weak evidence
- Rv3779, transmembrane protein: weak evidence
- Rv0574c, hypothetical protein: weak evidence
- Rv3058c, TetR family transcriptional regulator: weak evidence
- Rv2438A, hypothetical protein: weak evidence
- Rv2347c, ESAT-6 like protein EsxP: weak evidence
- rph, ribonuclease PH: weak evidence
- vapB36, antitoxin VapB36: weak evidence
- Rv2529, hypothetical protein: weak evidence
- Rv3716c, hypothetical protein: weak evidence
- Rv0775, hypothetical protein: weak evidence
- bioF2, 8-amino-7-oxononanoate synthase: weak evidence
- Rv0224c, methyltransferase: weak evidence
- fbpB, diacylglycerol acyltransferase/mycolyltransferase Ag85B: weak evidence
- Rv0223c, aldehyde dehydrogenase: weak evidence
- esxQ, ESAT-6 like protein EsxQ: weak evidence
- Rv0923c, hypothetical protein: weak evidence
- ephE, epoxide hydrolase EphE: weak evidence
- phoH2, phosphate starvation-inducible protein PsiH: weak evidence
- fadE10, acyl-CoA dehydrogenase FadE10: weak evidence
- PE8, PE family protein PE8: weak evidence
- Rv3277, transmembrane protein: weak evidence
- moaB2, pterin-4-alpha-carbinolamine dehydratase: weak evidence
- aroC, chorismate synthase: weak evidence
- mce3C, Mce family protein Mce3C: weak evidence
- Rv0992c, hypothetical protein: weak evidence
- Rv0744c, transcriptional regulator: weak evidence
- PE_PGRS40, PE-PGRS family protein PE_PGRS40: weak evidence
- Rv2306A, pseudo: weak evidence
- cinA, protein CinA: weak evidence
- mmaA1, mycolic acid methyltransferase MmaA1: weak evidence
- rfbD, O-antigen/lipopolysaccharide ABC transporter permease RfbD: weak evidence
- purK, N5-carboxyaminoimidazole ribonucleotide synthase: weak evidence
- Rv2255c: weak evidence
- Rv2541, alanine-rich protein: weak evidence
- galU, UTP--glucose-1-phosphate uridylyltransferase: weak evidence
- Rv0650, sugar kinase: weak evidence
- Rv1540, RNA pseudouridine synthase: weak evidence
- ybeY, endoribonuclease: weak evidence
- hpt, hypoxanthine-guanine phosphoribosyltransferase: weak evidence
- Rv3294c, hypothetical protein: weak evidence
- PE27, PE family protein PE27: weak evidence
- Rv0081, HTH-type transcriptional regulator: weak evidence
- Rv1096, glycosyl hydrolase: weak evidence
- mazE3, antitoxin MazE3: weak evidence
- Rv2239c, hypothetical protein: weak evidence
- Rv3745c, hypothetical protein: weak evidence
- Rv1835c, serine esterase: weak evidence
- Rv0225, hypothetical protein: weak evidence
- Rv3524, membrane protein: weak evidence
- Rv3178, nitroreductase: weak evidence
- Rv1109c, hypothetical protein: weak evidence
- Rv3728, membrane protein: weak evidence
- Rv3726, dehydrogenase: weak evidence
- cyp136, cytochrome P450 Cyp136: weak evidence
- Rv2570, hypothetical protein: weak evidence
- nanT, sialic acid-transport integral membrane protein NanT: weak evidence
- Rv3161c, dioxygenase: weak evidence
- Rv1085c, hemolysin-like protein: weak evidence
- Rv2655c, prophage protein: weak evidence
